Reaction: L-1-phosphatidyl-inositols (MNXM1105988) + H2O (WATER) = CPD-1115 (MNXM1370034) + Carboxylates (MNXM496984)
Not balanced or not checked.

The same reaction in each source database:
- ModelSEED: H2O + L-1-phosphatidyl-inositols = H+ + CPD-1115 + Carboxylates

Names: phospholipase A2; 1-phosphatidyl-D-myo-inositol 2-acylhydrolase; PHOSPHATIDYLINOSITOL-DEACYLASE-RXN.c; phosphatidylinositol deacylase; phosphatidylinositol phospholipase A2
EC numbers: 3.1.1.52 (phosphatidylinositol deacylase)
Source identifiers: ModelSEED rxn20582
MetaNetX MNXR175648
